FOXP1-FOXP2 transcription factor complex
Organism: Homo sapiens
Complex Portal accession: CPX-8802
Assembly: Heterodimer

Transcriptional regulator with a role in the development of the central nervous system, regulating transcription of genes involved in early neuronal development mainly through transcriptional repression.

Properties: Forms an intertwined, domain-swapped dimer in the absence of DNA. FOXP dimers can bind two separate DNA sites.

Gene Ontology: core promoter sequence-specific DNA binding (GO:0001046); negative regulation of DNA-templated transcription (GO:0045892); DNA-binding transcription factor activity, RNA polymerase II-specific (GO:0000981); transcription regulator complex (GO:0005667); nucleus (GO:0005634)

Components:
FOXP2 (Forkhead box protein P2, UniProt O15409), 1 copy
FOXP1 (Forkhead box protein P1, UniProt Q9H334), 1 copy

Evidence: physical interaction evidence used in manual assertion (ECO:0000353); intact:EBI-26615451
References: PMID 25027557, PMID 37485372